iEK1008: L-alpha-aminoadipic acid (L-AAA) biosynthesis
Organism: Mycobacterium tuberculosis H37Rv
1 reaction and 1 gene.

1. R00457
   2-Oxoglutarate + L-Lysine <-> L 2 Aminoadipate 6 semialdehyde + L-Glutamate  (cytosol)
   Genes: lat